Inhibition, 5α-reductase
Key event 1617, AOP-Wiki

Level of organisation: Molecular
Cell type: eukaryotic cell
Downstream events: Decrease, circulating testosterone levels; Decrease, dihydrotestosterone (DHT) levels
Taxa (evidence): mammals (high)
Life stages: During development and at adulthood (high)
Sex: Mixed (high)

Part of:
- Inhibition of 5α-reductase leading to Leydig cell tumors (in rat) (AOP 120, as molecular initiating event)
- Inhibition of 5α-reductase leading to decreased population growth rate via impaired fecundity in female fish (AOP 289, as molecular initiating event)
- 5α-reductase inhibition leading to short anogenital distance (AGD) in male (mammalian) offspring (AOP 305, as molecular initiating event)
- 5α-reductase inhibition leading to hypospadias in male (mammalian) offspring (AOP 571, as molecular initiating event)
- 5α-reductase inhibition leading to increased nipple retention (NR) in male (rodent) offspring (AOP 576, as molecular initiating event)

How it works:
This KE describes the inhibition of 5α-reductases (3-oxo-5α-steroid 4-dehydrogenases). These enzymes are widely expressed in tissues of both sexes and responsible for conversion of steroid hormones.
There are three isozymes: 5α-reductase type 1, 2, and 3. The substrates for 5α-reductases are 3-oxo (3-keto), Δ4,5 C19/C21 steroids such as testosterone, progesterone, androstenedione, epi-testosterone, cortisol, aldosterone, and deoxycorticosterone. The enzymatic reaction leads to an irreversible breakage of the double bond between carbon 4 and 5 and subsequent insertion of a hydride anion at carbon 5 and insertion of a proton at carbon 4. The reaction is aided by the cofactor NADPH. The substrate affinity and reaction velocity differ depending on the combination of substrate and enzyme isoform, for instance 5α-reductase type 2 has a higher substrate affinity for testosterone than the type 1 isoform of the enzyme, and the enzymatic reaction occurs at a higher velocity under optimal conditions. Likewise, inhibitors of 5α-reductase may exhibit differential effects depending on isoforms (Azzouni et al., 2012).

How it is measured or detected:
There is currently (as of 2023) no OECD test guideline for the measurement of 5α-reductase inhibition.
Assessing the ability of chemicals to inhibit the activity of 5α-reductase is challenging, but has been assessed using transfected cell lines. This has been demonstrated in HEK-293 cells stably transfected with human 5α-reductase type 1, 2, and 3 (Yamana et al., 2010), in CHO cells stably transfected with human 5α-reductase type 1 and 2 (Thigpens et al., 1993), and COS cells transfected with human and rat 5α-reductase with unspecified isoforms (Andersson & Russell, 1990). The transfected cells are typically used as intact cells or cell homogenates. Further, 5α-reductase 1 and 2 have been successfully expressed and isolated from Escherichia coli with subsequent functionality allowing for examination of enzyme inhibition (Peng et al., 2020). The availability of the stably transfected cell lines and the isolated enzymes to the scientific community is unknown.
The output of the above methods could be decreased dihydrotestosterone (DHT) with increasing test chemical concentrations. Other substrates exist for the different isoforms that could be used to assess the enzymatic inhibition (Peng et al., 2020). The use of radiolabeled steroids has historic and continued use for 5α-reductase inhibition examination (Andersson & Russell, 1990; Peng et al., 2020; Thigpens et al., 1993; Yamana et al., 2010); however, alternative methods are available, such as conventional ELISA kits or advanced analytical methods such as liquid chromatography coupled to tandem mass spectrometry (LC-MS/MS).

Taxonomic applicability:
This KE is applicable to both sexes, across developmental stages into adulthood, in many different tissues, and across mammalian taxa. It is, however, acknowledged that this KE most likely has a much broader domain of applicability extending to non-mammalian vertebrates. AOP developers are encouraged to add additional relevant knowledge to expand on the applicability to also include other vertebrates.
Essentially the reaction performed by the isozymes is the same, but the enzyme is differentially expressed in the body. 5α-reductase type 1 is mainly linked to the production of neurosteroids, 5α-reductase type 2 is mainly involved in production of 5α-DHT, whereas 5α-reductase type 3 is involved in N-glycosylation (Robitaille & Langlois, 2020).
The expression profile of the three 5α-reductase isoforms depends on the developmental stage, the tissue of interest, and the disease state of the tissue. The enzymes have been identified in, for instance, non-genital and genital skin, scalp, prostate, liver, seminal vesicle, epididymis, testis, ovary, kidney, exocrine pancreas, and brain (Azzouni, 2012, Uhlen 2015).
5α-reductase is well-conserved, all primary species in Eukaryota contain all three isoforms (from plant, amoeba, yeast to vertebrates) (Azzouni, 2012) and the enzymes are expressed in both males and females (Langlois, 2010, Uhlen 2015).

References:
Andersson, S., & Russell, D. W. (1990). Structural and biochemical properties of cloned and expressed human and rat steroid 5a-reductases. Proc. Natl. Acad. Sci. USA, 87, 3640–3644. https://www.pnas.org
Azzouni, F., Godoy, A., Li, Y., & Mohler, J. (2012). The 5 alpha-reductase isozyme family: A review of basic biology and their role in human diseases. In Advances in Urology. https://doi.org/10.1155/2012/530121
Langlois VS, Zhang D, Cooke GM, Trudeau VL. (2010). Evolution of steroid-5alpha-reductases and comparison of their function with 5beta-reductase. Gen Comp Endocrinol. 166(3):489-97. doi: 10.1016/j.ygcen.2009.08.004.
Peng, H. M., Valentin-Goyco, J., Im, S. C., Han, B., Liu, J., Qiao, J., & Auchus, R. J. (2020). Expression in escherichia coli, purification, and functional reconstitution of human steroid 5α-reductases. Endocrinology (United States), 161(8), 1–11. https://doi.org/10.1210/ENDOCR/BQAA117
Robitaille, J., & Langlois, V. S. (2020). Consequences of steroid-5α-reductase deficiency and inhibition in vertebrates. In General and Comparative Endocrinology (Vol. 290). Academic Press Inc. https://doi.org/10.1016/j.ygcen.2020.113400
Thigpens, A. E., Cala, K. M., & Russell, D. W. (1993). Characterization of Chinese Hamster Ovary Cell Lines Expressing Human Steroid 5a-Reductase Isozymes. The Journal of Biological Chemistry, 268(23), 17404–17412.
Uhlén, M., Fagerberg, L., Hallström, B. M., Lindskog, C., Oksvold, P., Mardinoglu, A., Sivertsson, Å., Kampf, C., Sjöstedt, E., Asplund, A., Olsson, I. M., Edlund, K., Lundberg, E., Navani, S., Szigyarto, C. A. K., Odeberg, J., Djureinovic, D., Takanen, J. O., Hober, S., … Pontén, F. (2015). Tissue-based map of the human proteome. Science, 347(6220). https://doi.org/10.1126/science.1260419
Yamana, K., Fernand, L., Luu-The, V., & Luu-The, V. (2010). Human type 3 5α-reductase is expressed in peripheral tissues at higher levels than types 1 and 2 and its activity is potently inhibited by finasteride and dutasteride. Hormone Molecular Biology and Clinical Investigation, 2(3), 293–299. https://doi.org/10.1515/HMBCI.2010.035